ZC3H8 (zinc finger CCCH-type containing 8)
Signalling relations curated in SPIKE. Organism: Homo sapiens.

Upstream: ATR regulates (effect not stated) ZC3H8 by phosphorylation. Stokes et al (Comb Lab) [Stokes 2007, PMID 18077418]
Upstream: ATM regulates (effect not stated) ZC3H8 by phosphorylation [Matsuoka 2007, PMID 17525332]